Regulon: SAM-Chlorobi regulon
Species: Chlorobium limicola DSM 245
Database: RegPrecise 3
Biological process: Methionine metabolism
Regulator family: RF01724
Regulog: SAM-Chlorobi - Chlorobiales
Regulator type: RNA regulatory element
Size: 2 genes in 1 operons
Method: comparative genomics reconstruction; positions are relative to the first gene's start codon

Regulated operons:
- metK-achY. Element: GGCATCCCCATTACC... at -189 (score 89.2). Genes: metK (Clim_1641): S-adenosylmethionine synthetase (EC 2.5.1.6); achY (Clim_1642): Adenosylhomocysteinase (EC 3.3.1.1).
